Reaction catalysed:
- mycinamicin VI + S-adenosyl-L-methionine = mycinamicin III + S-adenosyl-L-homocysteine + H(+)
Rhea reactions: mycinamicin VI + S-adenosyl-L-methionine = mycinamicin III + S-adenosyl-L-homocysteine + H(+) (RHEA:31643)
Cofactors recorded on its proteins: Mg(2+) (1)
Pathways recorded on its proteins:
- Antibiotic biosynthesis; mycinamicin biosynthesis (1)

Swiss-Prot proteins (1 in 1 organisms):
- Micromonospora griseorubida: mycE (Q83WF2)

This is EC 2.1.1.238, mycinamicin VI 2''-O-methyltransferase.
Class: Transferases (EC 2.-.-.-) > Transferring one-carbon groups (EC 2.1.-.-) > Methyltransferases (EC 2.1.1.-)
Comments:
- The enzyme is involved in the biosynthesis of mycinamicin macrolide antibiotics.
- Requires Mg(2+) for optimal activity.
